dimethyl sulfide:ferricytochrome-c2 oxidoreductase
KEGG reaction R09500

## Equation
Dimethyl sulfide + 2 Ferricytochrome c2 + H2O <=> Dimethyl sulfoxide + 2 Ferrocytochrome c2 + 2 H+

## Compounds
- H2O (C00001, H2O)
- H+ (C00080, H)
- Dimethyl sulfide (C00580, C2H6S)
- Ferricytochrome c2 (C00997)
- Ferrocytochrome c2 (C01000)
- Dimethyl sulfoxide (C11143, C2H6OS)

## Substrate-product pairs
- Dimethyl sulfide / Dimethyl sulfoxide (RC02555)

## Pathways
- Sulfur metabolism (map00920)
- Metabolic pathways (map01100)
- Microbial metabolism in diverse environments (map01120)

## Enzymes
- dimethyl sulfide:cytochrome c2 reductase (EC 1.8.2.4)

## Orthologs
- dimethylsulfide dehydrogenase subunit alpha (ddhA, K16964)
- dimethylsulfide dehydrogenase subunit beta (ddhB, K16965)
- dimethylsulfide dehydrogenase subunit gamma (ddhC, K16966)

## Cross-references
- RHEA: 30230
